ZNF496: pathway-derived functional interactions
Reactome functional interaction network. Organism: Homo sapiens.

- ZNF496 is acted on by [expression control] E2F1.